A compound

Properties
Formula: C10H16O3
Exact mass: 184.1099
Mol weight: 184.23

Reactions
(3R)-6-Hydroxy-3-isopropenyl-heptanoate <=> this compound (R06394)
this compound + CoA + ATP <=> (3R)-3-Isopropenyl-6-oxoheptanoyl-CoA + H2O + ADP + Orthophosphate (R06396, EC 6.2.1.-)
this compound + CoA + ATP <=> (3R)-3-Isopropenyl-6-oxoheptanoyl-CoA + H2O + AMP + Diphosphate (R06515, EC 6.2.1.-)
(4R)-7-Hydroxy-4-isopropenyl-7-methyl-2-oxo-oxepanone <=> this compound (R09392, EC 1.14.13.105)

Pathways
Limonene and pinene degradation (map00903)
Microbial metabolism in diverse environments (map01120)
Degradation of aromatic compounds (map01220)

Classification
Lipids > FA  Fatty acyls > FA01 Fatty Acids and Conjugates > FA0106 Oxo fatty acids

This compound is (3R)-3-Isopropenyl-6-oxoheptanoate.
KEGG compound C11405
Also called: (3R)-3-Isopropenyl-6-oxoheptanoic acid

Cross-references
PubChem: 13579
ChEBI: 29001 37287
LIPIDMAPS: LMFA01060179
NIKKAJI: J1.121.165H
